# Fcnb
Organism: Mus musculus

Receptors in cell-cell communication lists:
- Lrp1 (Prolow-density lipoprotein receptor-related protein 1): listed by Cain 2020, Skelly 2018